Prazosin
organism not stated, Comparative Toxicogenomics Database, MeSH D011224

Prazosin binds to protein:
- ADRA1A (PMID 2158798)

Interactions in context:
- Prazosin binds to and results in decreased activity of ADRA1A protein (PMID 16822496, 7753402)
- Prazosin binds to and results in decreased activity of ADRA2C protein (PMID 15265636)
- Prazosin inhibits the reaction [Phenylephrine results in increased expression of CREBBP mRNA] (PMID 11705990)

Effects on cell and tissue processes:
- Prazosin results in increased apoptotic process, in Myocytes, Cardiac (PMID 12515754)
- Prazosin affects endocytosis (PMID 26449523)
- Prazosin results in increased vasodilation, in Blood Vessels (PMID 7058000)
